Measured equilibrium constants and enthalpies of enzyme-catalysed reactions
(R)-3-hydroxytetradecanoyl-[acyl-carrier-protein](aq) + UDP-N-acetyl-D-glucosamine(aq) = acyl-carrier-protein(aq) + UDP-3-O-(3-hydroxytetradecanoyl)-N-acetyl-D-glucosamine(aq)
  93AND/BUL Method: radioactivity.
  - K' 0.007, T 296.15 K, pH 7.4, rating B
  - K' 0.004, T 296.15 K, pH 8.5, rating B
  - K' 0.002, T 296.15 K, pH 9, rating B
  - K' 0.0095, T 296.15 K, pH 8, rating B

Thermodynamics of the reactions of UDP-N-acetylglucosamine acyltransferase (EC 2.3.1.129), NIST TECRDB.